MNXR204334: reaction in the MetaNetX namespace

Reaction: prostaglandin-e3 (MNXM1560469) [side 1] = prostaglandin-e3 (MNXM1560469) [side 2]
Mass and charge balanced. Transport between compartments.

The same reaction in each source database:
- VMH C06439td: prostaglandin-e3 [cytosol] => prostaglandin-e3 [extracellular]
- VMH C06439tn: prostaglandin-e3 [nucleus] => prostaglandin-e3 [cytosol]
- VMH r2364: prostaglandin-e3 [extracellular] => prostaglandin-e3 [cytosol]
